tll, tailless (Drosophila melanogaster)

Lipid-related gene in the LIPID MAPS Proteome Database (LMP009142). Gene ID 43656. UniProt P18102.

Synonyms: CG1378; dm-tll; Dmel\CG1378; NR2E2; Tll; TLL
Alternate names: CG1378-PA; tailles; tailless; tll-PA
Map Location: 100A6-100A6
Function: Orphan receptor that binds DNA as a monomer to hormone response elements (HRE) containing an extended core motif half- site sequence 5'-AAGTCA-3' in which the 5' flanking nucleotides participate in determining receptor specificity. This receptor binds to the consensus sequence [AG][AG]AAGTCAA. Plays a key role in the establishment of non-metameric domains at the anterior and posterior poles of the embryo. It may also play a role in the nervous system. The maternal terminal pathway activates the tll gene in the termini; TLL activity then represses segmentation and activates terminal-specific genes in these domains. Involved in the regulation of early eye development. In the embryonic visual system anlage drives cells to optic lobe as opposed to Bolwig's organ fate. {ECO:0000269 PubMed:10357938, ECO:0000269 PubMed:2364433}.
Similarity: Belongs to the nuclear hormone receptor family. NR2 subfamily. {ECO:0000305}.
Similarity: Contains 1 nuclear receptor DNA-binding domain. {ECO:0000255 PROSITE-ProRule:PRU00407}.
Subcellular Location: Nucleus {ECO:0000255 PROSITE- ProRule:PRU00407}.
Subunit: Monomer. {ECO:0000250}.
Tissue Specificity: Brain and peripheral nervous system. {ECO:0000269 PubMed:2364433}.
KEGG pathways: MAPK signaling pathway - fly
Reactome pathways: Gene Expression; Generic Transcription Pathway; Nuclear Receptor transcription pathway
GO function: DNA binding (IDA); RNA polymerase II distal enhancer sequence-specific DNA binding transcription factor activity (IDA); ligand-activated sequence-specific DNA binding RNA polymerase II transcription factor activity (NAS); sequence-specific DNA binding (IEA); steroid hormone receptor activity (IEA); zinc ion binding (IEA)
GO process: anterior/posterior axis specification (TAS); cell fate commitment (IMP); cell fate specification (TAS); gastrulation (NAS); intracellular receptor signaling pathway (NAS); mushroom body development (IMP); neuroblast division (IMP); optic lobe placode development (IMP); positive regulation of transcription from RNA polymerase II promoter (IMP); regulation of cell cycle (IMP); ring gland development (IMP); terminal region determination (IGI); torso signaling pathway (IGI); transcription from RNA polymerase II promoter (IDA); transcription, DNA-templated (NAS); Bolwig's organ morphogenesis (TAS)
GO component: nucleus (IEA)
Domains: Nuclear hormone receptor, ligand-binding; Nuclear hormone receptor, ligand-binding, core; Steroid hormone receptor; Zinc finger, NHR/GATA-type; Zinc finger, nuclear hormone receptor-type